The biosynthetic pathway of communesins mapped using knockout studies presenting in this work
Elucidation of the Concise Biosynthetic Pathway of the Communesin Indole Alkaloids. Hsiao-Ching Lin, et al. Angew Chem Int Ed Engl. ;54(10):3004-3007. PMC4409825, F4

The biosynthetic pathway of communesins mapped using knockout studies presenting in this work. The pathway in the dashed box represents the main pathway leading to 1 and 2 in P. expansum. The compounds outside of the box were isolated as shunt products using blocked mutants. Three new communesins, 12, 13 and 14 were produced.
